Reaction: 3-methylbutanoyl-CoA + Enzyme N6-(dihydrolipoyl)lysine = CoA + [Dihydrolipoyllysine-residue (2-methylpropanoyl)transferase] S-(3-methylbutanoyl)dihydrolipoyllysine
Not balanced or not checked.
Compounds:
- 3-methylbutanoyl-CoA (MNXM1363975; chebi:57345), C26H40N7O17P3S, charge -4, SMILES CC(C)CC(=O)SCCNC(=O)CCNC(=O)[C@H](O)C(C)(C)COP(=O)([O-])OP(=O)([O-])OC[C@H]1O[C@@H](N2C=NC3=C2N=CN=C3N)[C@H](O)[C@@H]1OP(=O)([O-])[O-]
- Enzyme N6-(dihydrolipoyl)lysine (MNXM731220; seedM:cpd19172), C8H16NOS2*, charge 0, SMILES [*]NC(=O)CCCCC(S)CCS
- CoA (MNXM727276; chebi:57287), C21H32N7O16P3S, charge -4, SMILES CC(C)(COP(=O)([O-])OP(=O)([O-])OC[C@H]1O[C@@H](N2C=NC3=C2N=CN=C3N)[C@H](O)[C@@H]1OP(=O)([O-])[O-])[C@@H](O)C(=O)NCCC(=O)NCCS
- [Dihydrolipoyllysine-residue (2-methylpropanoyl)transferase] S-(3-methylbutanoyl)dihydrolipoyllysine (MNXM730790; chebi:80221), C13H24NO2S2*, charge 0, SMILES [*]NC(=O)CCCCC(S)CCSC(=O)CC(C)C

The same reaction in each source database:
- ModelSEED: Isovaleryl-CoA + Enzyme N6-(dihydrolipoyl)lysine = CoA + S-(3-Methylbutanoyl)-dihydrolipoamide-E

Names: 3-methylbutanoyl-CoA:enzyme N6-(dihydrolipoyl)lysine S-(3-methylbutanoyl)transferase

Source identifiers: ModelSEED rxn39442
MetaNetX MNXR182957
